Equation: itaconate + GTP + CoA = itaconyl-CoA + GDP + phosphate
Left side:
- itaconate [itaconate(2−)]: CHEBI:17240; formula C5H4O4, charge -2; SMILES C=C(CC(=O)[O-])C(=O)[O-]
- GTP [GTP(4−)]: CHEBI:37565; formula C10H12N5O14P3, charge -4; SMILES Nc1nc2c(ncn2[C@@H]2O[C@H](COP(=O)([O-])OP(=O)([O-])OP(=O)([O-])[O-])[C@@H](O)[C@H]2O)c(=O)[nH]1
- CoA [coenzyme A(4−)]: CHEBI:57287; formula C21H32N7O16P3S, charge -4; SMILES CC(C)(COP(=O)([O-])OP(=O)([O-])OC[C@H]1O[C@@H](n2cnc3c(N)ncnc32)[C@H](O)[C@@H]1OP(=O)([O-])[O-])[C@@H](O)C(=O)NCCC(=O)NCCS
Right side:
- itaconyl-CoA [itaconyl-CoA(5−)]: CHEBI:57381; formula C26H35N7O19P3S, charge -5; SMILES C=C(CC(=O)SCCNC(=O)CCNC(=O)[C@H](O)C(C)(C)COP(=O)([O-])OP(=O)([O-])OC[C@H]1O[C@@H](n2cnc3c(N)ncnc32)[C@H](O)[C@@H]1OP(=O)([O-])[O-])C(=O)[O-]
- GDP [GDP(3−)]: CHEBI:58189; formula C10H12N5O11P2, charge -3; SMILES Nc1nc2c(ncn2[C@@H]2O[C@H](COP(=O)([O-])OP(=O)([O-])[O-])[C@@H](O)[C@H]2O)c(=O)[nH]1
- phosphate [hydrogenphosphate]: CHEBI:43474; formula HO4P, charge -2; SMILES O=P([O-])([O-])O
Reaction SMILES (left to right): C=C(CC(=O)[O-])C(=O)[O-].NC1=NC2=C(N=CN2[C@@H]2O[C@H](COP(=O)([O-])OP(=O)([O-])OP(=O)([O-])[O-])[C@@H](O)[C@H]2O)C(=O)N1.CC(C)(COP(=O)([O-])OP(=O)([O-])OC[C@H]1O[C@@H](N2C=NC3=C2N=CN=C3N)[C@H](O)[C@@H]1OP(=O)([O-])[O-])[C@@H](O)C(=O)NCCC(=O)NCCS>>C=C(CC(=O)SCCNC(=O)CCNC(=O)[C@H](O)C(C)(C)COP(=O)([O-])OP(=O)([O-])OC[C@H]1O[C@@H](N2C=NC3=C2N=CN=C3N)[C@H](O)[C@@H]1OP(=O)([O-])[O-])C(=O)[O-].NC1=NC2=C(N=CN2[C@@H]2O[C@H](COP(=O)([O-])OP(=O)([O-])[O-])[C@@H](O)[C@H]2O)C(=O)N1.O=P([O-])([O-])O
Status: approved, chemically balanced.

Literature: PMID:40108300

Enzyme classification: EC 6.2.1.4, succinate--CoA ligase (GDP-forming)
Cross-references: MetaCyc RXN-8988; KEGG R02405
Rhea entry RHEA:86307.
